Regulon: NhaR regulon
Organism: Yersinia pestis KIM
Source: RegPrecise 3
Regulator type: Transcription factor
Regulation mode: activator
Size: 2 genes in 1 operons
Method: comparative genomics reconstruction; positions are relative to the first gene's start codon
Biological process: Osmotic stress response
Effector: Potassium ion
Regulator family: LysR
Regulator locus tag: y3703
Regulog: NhaR - Enterobacteriales

Regulated operons:
Operon nhaA-nhaR
  Site: TCGGTTTTTACGA at -122 (score 4.5)
  nhaA (y3704): Na+/H+ antiporter
  nhaR (y3703): transcriptional activator of cation transport
